enviPath rule Hemiacetal > Alcohol + Aldehyde: [#6:4]-[#8:1]-[#6:3](-[#6:5])-[#8:2]([H])>>[#6:4]-[#8:1].[#6:5]-[#6:3]=[O:2]

[#6:4]-[#8:1]-[#6:3](-[#6:5])-[#8:2]([H])
[#6:4]-[#8:1].[#6:5]-[#6:3]=[O:2]